MNXR196850: dihydropterin deaminase

Reaction: 7,8-dihydrolumazine (MNXM1363715) + NH4(+) (MNXM729302) = H(+) (MNXM1) + 7,8-dihydropterin (MNXM50809) + H2O (WATER)
Mass and charge balanced.
Compounds:
- 7,8-dihydrolumazine (MNXM1363715; seedM:cpd35434), C6H6N4O2, charge 0, SMILES O=C1N=C2NCC=NC2C(=O)N1
- NH4(+) (MNXM729302; chebi:28938), H4N, charge 1, SMILES [H][N+]([H])([H])[H]
- H(+) (MNXM1; mnx:PROTON), H, charge 1, SMILES [H+]
- 7,8-dihydropterin (MNXM50809; chebi:137235), C6H7N5O, charge 0, SMILES NC1=NC(=O)C2=C(NCC=N2)N1
- H2O (WATER; mnx:WATER), H2O, charge 0, SMILES [H]O[H]

The same reaction in each source database:
- ModelSEED rxn47248 (dihydropterin deaminase): H2O + H+ + 7,8-dihydropterin = NH3 + 7,8-dihydrolumazine
